DIDO1 (Homo sapiens): relations recorded in Comparative Toxicogenomics Database
Pathway Commons computed the links between genes from records about chemicals. Many just mean that two genes share a chemical or a treatment in the cited papers.

DIDO1 has its expression controlled by FGF2 [PMID 37664457]; INS [PMID 28628672]; NOG [PMID 27188386].
DIDO1 has its state changed by OGA.
DIDO1 is affected by (-)-demecolcine [PMID 23649840]; 3-isobutyl-1-methyl-7H-xanthine [PMID 28628672]; 4,4'-sulfonyldiphenol [PMID 28628672]; CGP 52608 [PMID 28238834]; FR900359 [PMID 37730182]; PhIP [PMID 20816883]; Silver [PMID 26014281]; Vincristine [PMID 23649840]; aflatoxin B1 [PMID 27153756]; aristolochic acid A [PMID 33212167]; benzene [PMID 19162166]; benzo[a]pyrene [PMID 27901495, 30157460]; benzo[a]pyrene diol epoxide I [PMID 19150397]; benzo[e]pyrene [PMID 30157460]; bisphenol A [PMID 31601247]; butanal [PMID 26079696]; caffeine [PMID 35688186]; cannabidiol [PMID 33244087]; copper(II) sulfate [PMID 19549813]; coumarin [PMID 35688186]; cyclosporin A [PMID 25562108]; dexamethasone [PMID 28628672]; diazinon [PMID 22964155]; dorsomorphin [PMID 27188386]; entinostat [PMID 26272509, 27188386].
DIDO1 is affected by enzyme inhibitor [PMID 23301498]; formaldehyde [PMID 20655997]; fulvestrant [PMID 31601247]; indometacin [PMID 16984733, 28628672]; ivermectin [PMID 32959892]; lead(0) [PMID 19921347]; leflunomide [PMID 28988120]; methapyrilene [PMID 30157460]; methylmercury chloride [PMID 23179753, 26272509]; ochratoxin A [PMID 19287073]; pentanal [PMID 26079696]; polychlorobiphenyl [PMID 21334430]; ribonucleotide; silicon dioxide [PMID 25895662]; sunitinib [PMID 31533062]; temozolomide [PMID 31758290]; titanium dioxide [PMID 34973136]; trichostatin A [PMID 24935251, 28542535]; urethane [PMID 28818685]; valproic acid [PMID 17963808, 23179753, 24383497, 24935251, 25979313, 26272509 and 2 more]; vorinostat [PMID 27188386].
DIDO1 is in a complex with RORA.